Relations of Homo sapiens DESI1 in Comparative Toxicogenomics Database, through Pathway Commons

DESI1 is affected by 17beta-estradiol [PMID 20106945, 31614463]; 2-palmitoylglycerol [PMID 37199045]; N(alpha)-methyl-L-tryptophan [PMID 31054353]; Resveratrol [PMID 23557933]; all-trans-retinoic acid [PMID 23724009]; aristolochic acid A [PMID 33212167]; benzo[a]pyrene [PMID 20106945]; bisphenol A [PMID 25181051, 33670352]; cyclosporin A [PMID 20106945, 25562108]; diuron [PMID 35967413]; ethyl methanesulfonate [PMID 23649840]; formaldehyde [PMID 23649840]; isotretinoin [PMID 20436886]; methyl methanesulfonate [PMID 23649840]; perfluorononanoic acid [PMID 32588087]; valproic acid [PMID 23179753, 25979313, 29154799].